# FUS
Type: protein
Organism: Homo sapiens
Identifier: P35637
Protein name: RNA-binding protein FUS

Curated causal relations that act on it:
EGFR (Epidermal growth factor receptor) up-regulates the activity of FUS by phosphorylation.
  Evidence (PMID 32678881; Homo sapiens): Thus, EGFR appears to mediate FUS nuclear translocation by phosphorylating Y6 and Y296 in FUS.

Exosome_Complex (complex: magnesium(2+), EXOSC10, EXOSC9, EXOSC2, EXOSC7, EXOSC6, DIS3L, EXOSC8, EXOSC4, EXOSC5, EXOSC3, EXOSC1) up-regulates the activity of FUS by relocalization.
  Evidence (PMID 27460707; Homo sapiens, SH-SY5Y cell; P35637:p.Arg495_Tyr526del (mutation increasing interaction)): We hypothesized that FUS could be secreted via the exosome pathway. We tested and confirmed that FUS was indeed present in exosomes in both SH-SY5Y and N2A cells (Fig. 6 and Supplemental Fig. 2). It is also noted that the level of the R495X mutant in exosomes was significantly higher than that of WT or the R521G mutant.  It raises the possibility that the exosome-mediated secretion of FUS may contribute to the cell-to-cell propagation of FUS pathology.

SAFB (Scaffold attachment factor B1) up-regulates the activity of FUS by relocalization.
  Evidence (PMID 27731383; Homo sapiens, HEK-293 cell; P35637:p.Pro525Leu (mutation disrupting interaction)): SAFB1 as well as Matrin3 to regulate splicing and ligand-mediated transcription  In addition, depletion of SAFB1 reduced FUS's localization to chromatin-bound fraction and splicing activity, suggesting SAFB1 could tether FUS to chromatin compartment thorough N-terminal DNA-binding motif.

TNPO1 (Transportin-1) up-regulates the activity of FUS by relocalization.
  Evidence (PMID 23056579; in vitro): The C-terminal nuclear localization sequence of FUsed in Sarcoma (FUS-NLS) is critical for its nuclear import mediated by transportin (Trn1).

mTORC2 (complex: MTOR, EEF1A1, PRR5, RICTOR, DEPTOR, MLST8) down-regulates the activity of FUS (indirect).
  Evidence (PMID 33082139; Homo sapiens, HEK-293 cell): When mTORC2 is inhibited, FUS is recruited to polyribosomes to promote translation inhibition and polyribosome stalling. Panel iv, ALS-FUS R521G and P525L mutants that localize more prominently to the cytoplasm also associate more abundantly with polyribosomes to inhibit translation and protein synthesis.

SF1 (Splicing factor 1) down-regulates FUS by binding.
  Evidence (PMID 9660765; Homo sapiens): We speculate that zfm1 may inhibit transcription driven by the ntds of tls

PRMT1 (Protein arginine N-methyltransferase 1) down-regulates the activity of FUS by methylation.
  Evidence (PMID 30354839; Homo sapiens, HeLa cell): PRMT1 catalyzes the arginine methylation of Fused in Sarcoma (FUS), an RNA-binding protein that interacts with RALY. We demonstrate that RALY down-regulation decreases protein arginine N-methyltransferase 1 levels, thus reducing FUS methylation. It is known that mutations in the FUS nuclear localization signal (NLS) retain the protein to the cytosol, promote aggregate formation, and are associated with amyotrophic lateral sclerosis.

ABL1 (Tyrosine-protein kinase ABL1) down-regulates the activity of FUS by phosphorylation at Tyr526 (QDRRERPy).
  Evidence (PMID 37071594; Homo sapiens): Abl kinase-mediated FUS Tyr526 phosphorylation alters nucleocytoplasmic FUS localization in FTLD-FUS.

D-glucitol (small molecule) down-regulates the activity of FUS by relocalization (indirect).
  Evidence (PMID 33172210; Homo sapiens, motoneuron): We found that osmotic stress robustly induced nuclear loss of TDP-43, SPFQ, FUS, hnRNPA1 and hnRNPK, with characteristic changes in nucleocytoplasmic localisation in an RBP-dependent manne

Osmotic_stress (stimulus) down-regulates the activity of FUS by relocalization (indirect).
  Evidence (PMID 33172210; Homo sapiens, motoneuron): We found that osmotic stress robustly induced nuclear loss of TDP-43, SPFQ, FUS, hnRNPA1 and hnRNPK, with characteristic changes in nucleocytoplasmic localisation in an RBP-dependent manne